CLCA2
Organism: Homo sapiens
Protein name: Calcium-activated chloride channel regulator 2

Ligands in cell-cell communication lists:
- APOA1 (Apolipoprotein A-I): listed by NicheNet v1; predicted
- KLK3 (Prostate-specific antigen): listed by NicheNet v1; predicted
- PCDH1 (Protocadherin-1): listed by NicheNet v1; predicted